OptFlux repository model iFF708: Fructose and mannose metabolism
Organism: an organism that the file does not name
7 reactions.

- D-mannose 6-phosphate <-> D-mannose 1-phosphate in the cytosol. Phosphomannomutase, no gene assigned.
- GTP + D-mannose 1-phosphate -> diphosphate + GDP-mannose in the cytosol. Mannose-1-phosphate guanyltransferase, no gene assigned.
- D-mannose 6-phosphate <-> beta-D-fructofuranose 6-phosphate in the cytosol. Mannose-6-phosphate isomerase, no gene assigned.
- ATP + beta-D-fructofuranose 6-phosphate -> D-fructose 2,6-bisphosphate + ADP in the cytosol. 6-phosphofructo-2-kinase 2, no gene assigned.
- D-fructose 2,6-bisphosphate -> phosphate + beta-D-fructofuranose 6-phosphate in the cytosol. Fructose-2,6-bisphosphatase (EC 3.1.3.46), no gene assigned.
- ATP + beta-D-fructofuranose 6-phosphate -> D-fructose 2,6-bisphosphate + ADP in the cytosol. 6-phosphofructo-2-kinase 1 (EC 2.7.1.105), no gene assigned.
- D-fructose 1-phosphate + ATP -> ADP + beta-D-fructofuranose 1,6-bisphosphate in the cytosol. 1-phosphofructokinase (fructose 1-phosphate kinase), no gene assigned.